MNXR143961: plant seed peroxygenase

Reaction: (9Z,12Z)-octadecadienoate + H(+) + (9S)-hydroperoxy-(10E,12Z,15Z)-octadecatrienoate = 9(S)-HOTrE + (12R,13S)-epoxy-(9Z)-octadecenoate
Mass and charge balanced.
Compounds:
- (9Z,12Z)-octadecadienoate (MNXM1108069; chebi:30245), C18H31O2, charge -1, SMILES CCCCC/C=C\C/C=C\CCCCCCCC(=O)[O-]
- H(+) (MNXM1; mnx:PROTON), H, charge 1, SMILES [H+]
- (9S)-hydroperoxy-(10E,12Z,15Z)-octadecatrienoate (MNXM2302; chebi:60962), C18H29O4, charge -1, SMILES CC/C=C\C/C=C\C=C\[C@H](CCCCCCCC(=O)[O-])OO
- 9(S)-HOTrE (MNXM723544; chebi:80447), C18H30O3, charge 0, SMILES CC/C=C\C/C=C\C=C\[C@@H](O)CCCCCCCC(=O)O
- (12R,13S)-epoxy-(9Z)-octadecenoate (MNXM91839; chebi:194416), C18H31O3, charge -1, SMILES CCCCC[C@@H]1O[C@@H]1C/C=C\CCCCCCCC(=O)[O-]
EC numbers: 1.11.2.3 (plant seed peroxygenase)

The same reaction in each source database:
- MetaCyc RXN-16219: 9(S)-HpOTre + linoleate => 9(S)-HOTrE + vernolate
- ModelSEED rxn43028: Linoleate + 9(S)-HPOT = Vernolic acid + 9(S)-HOT
